Organism: Homo sapiens

Steps, following the curated links (steps without a link are placed after those that make their inputs):

Reaction 1: GLI proteins bind GLI1 gene
GLI1 is a direct target of the GLI transcription factors and its expression is absolutely dependent on Hh pathway activation (Dai et al, 1999; Bai et al, 2002; Bai et al, 2004; Vokes et al, 2007; Vokes et al, 2008; Lee et al, 2010). GLI1 is an obligate transcriptional activator and its expression downstream of Hh stimulation establishes a positive feedback loop (reviewed in Briscoe and Therond, 2013).
2p-GLI1,2,3 + GLI1 gene → 2p-GLI:GLI1 gene
Takes place in: nucleoplasm
Where:
  2p-GLI1,2,3 = any of 2p-GLI1, 2p-GLI2, 2p-GLI3
  2p-GLI1: with 2 x phosphorylated residue
  2p-GLI2: with 2 x phosphorylated residue
  2p-GLI3: with 2 x phosphorylated residue
  2p-GLI:GLI1 gene = complex of 2p-GLI1,2,3, GLI1 gene
References, PMID: 10075717, 14723851, 12361967, 18832070, 17442700, 23719536, 20460306
Follows, from another pathway: GLI proteins are phosphorylated
Leads to: step 2

Reaction 2: Hh-dependent expression of GLI1 gene
GLI1 expression is promoted by the binding of the full-length GLI transcription factors to consensus GLI sites in the promoter in response to Hh signaling (Dai et al, 1999; Bai et al, 2002; Bai et al, 2004; Vokes et al, 2007; Vokes et al, 2008; Lee et al, 2010).
GLI1 gene [nucleoplasm] → GLI1 [cytosol]
Positive regulators: 2p-GLI:GLI1 gene [nucleoplasm] (active unit: 2p-GLI1,2,3)
References, PMID: 10075717, 14723851, 12361967, 18832070, 17442700, 20460306
Leads on, in another pathway, to: NUMB:ITCH binds GLI1

Reaction 3: GLI1 binds HHIP gene, PTCH2 gene and BOC gene promoters
Genome-wide ChIP studies have identified Hh pathway members HHIP, PTCH2 and BOC as direct targets of GLI1 downstream of pathway activation (Vokes et al, 2007; Vokes et al, 2008; Lee et al, 2010).
HHIP gene,PTCH2 gene,BOC gene + 2p-GLI1 → 2p-GLI1:HHIP gene,PTCH2 gene,BOC gene
Takes place in: nucleoplasm
Where:
  HHIP gene,PTCH2 gene,BOC gene = any of PTCH2 gene, HHIP gene, BOC gene
  2p-GLI1:HHIP gene,PTCH2 gene,BOC gene = complex of HHIP gene,PTCH2 gene,BOC gene, 2p-GLI1
References, PMID: 18832070, 17442700, 20460306
Follows, from another pathway: GLI proteins are phosphorylated

Reaction 4: GLI proteins bind PTCH1 gene
PTCH1 has been identified as a Hh-responsive target in a number of genome-wide ChIP-based screens and each of the GLI proteins enhances transcription through a consensus GLI-binding site in a ligand-dependent manner (Vokes et al, 2007; Vokes et al, 2008; Lee et al, 2010; Agren et al, 2004). Expression of PTCH1 in response to Hh stimulation establishes a negative feedback loop that limits the duration of pathway activation (reviewed in Hui and Angers, 2011).
2p-GLI1,2,3 + PTCH1 gene → 2p-GLI:PTCH1 gene
Takes place in: nucleoplasm
Where:
  2p-GLI:PTCH1 gene = complex of 2p-GLI1,2,3, PTCH1 gene
References, PMID: 15087129, 18832070, 17442700, 21801010, 20460306
Follows, from another pathway: GLI proteins are phosphorylated

Participating genes (7): BOC, GLI1, GLI2, GLI3, HHIP, PTCH1, PTCH2

Name of the pathway: GLI proteins bind promoters of Hh responsive genes to promote transcription
Reactome R-HSA-5635851

Parent pathway: Hedgehog 'on' state

GLI proteins are bifunctional DNA-binding proteins that recognize consensus GLI sites 5'-GACCACCC-3' in the promoters of target genes (Kinzler and Vogelstein, 1990). Pathway induction upon ligand-binding diverts the GLI proteins from the processing/degradation pathway that generates the truncated repressor form and promotes the formation of the full-length transcriptional activator (reviewed in Hui and Angers, 2011; Briscoe and Therond, 2013). GLI-dependent target genes have been identified by a number of ChIP based screens, and well-established, direct targets include a number of Hh pathway members including PTCH1, PTCH2, GLI1, HHIP and BOC (Lee et al, 2010; Vokes et al, 2007; Vokes et al, 2008; Agren et al, 2004; Bai et al, 2004; Bai et al, 2002; Dai et al, 1999). Full-length GLI proteins nucleate the assembly of a transcriptional activation complex at target gene promoters, but the details of interacting partners are not well known. The C-terminus of GLI3 has been shown to interact with a number of transcriptional activators including the histone acetyltransferase CBP, the Mediator component Med12 and the TATA-box recognition protein TAF31, but the detail of how and when these binding partners interact is not known (Dai et al, 1999; Zhou et al, 2006; Yoon et al, 1998; reviewed in Hui and Angers, 2011). Each of the GLI proteins has been shown to bind to CDC 73, a component of the PAF complex that has roles in RNA polymerase II-mediated transcription (Mosimann et al, 2009; reviewed in Tomson and Arndt, 2013).
References, PMID: 15087129, 10075717, 14723851, 12361967, 2105456, 18832070, 9452474, 23719536, 17442700, 17000779, 21801010, 20460306